# The Bacteriocin Bm173 (Bm173) Family (TC 1.C.140)

Transporter Classification Database family. Class 1: Channels/Pores; subclass 1.C: Pore-Forming Toxins (Proteins and Peptides). 1 transport systems.

1.C.140.1.1  BMP32r of 41 aas and 1 N-terminal TMS. Recombinant bacteriocin BMP32 (BMP32r) prepared by the Escherichia coli expression system had a broad-spectrum antibacterial activity even against some MDR bacteria and its minimal inhibitory concentration ranged from 9.2 to 36.8 mg/L. BMP32r showed good stable performance in heat, pH and storage. Scanning electron microscopy and transmission electron microscopy revealed that BMP32r killed indicator strains through cell wall destruction, pore formation, and the membrane permeability increases. The wound healing of an animal MDR S. aureus infected model was promoted by BMP32r, and the safety was verified by the cytotoxicity assay that the viability of HFF cells remained 87.3%, even when the concentration of BMP32r was as high as 147.2 mg/L. No abnormalities or damages to major organs was found in vivo assessments after treatment with BMP32r. Thus, BMP32r may be developed as a safe antimicrobial agent to treat MDR bacterial infections (Qiao et al. 2020).
  Example: BMP32r of Brugia malayi
  Substrates: molecule
  Protein: CDP91383.1 - Bm173 - Brugia malayi - 1 TMS